TREM2 activated by APP
Organism: Homo sapiens
Type: Gene Ontology causal activity model
Gene products: APP, SYK, TREM2, TYROBP

Steps, upstream to downstream:
1. receptor ligand activity, enabled by APP [direct assay: PMID 29518356]
   input: TREM2 [PMID 29518356]
   occurs in: extracellular region [PMID 29518356]
   part of: cellular response to amyloid-beta [PMID 29518356]
   directly positively regulates (+) step 2 (TREM2 transmembrane signaling receptor activity) [direct assay: PMID 29518356]
2. transmembrane signaling receptor activity, enabled by TREM2 [direct assay: PMID 29518356]
   input: TYROBP [PMID 29518356]
   occurs in: plasma membrane (part of microglial cell) [PMID 24078628]
   part of: cellular response to amyloid-beta [PMID 29518356]
   directly positively regulates (+) step 3 (TYROBP protein-macromolecule adaptor activity) [direct assay: PMID 29518356]
3. protein-macromolecule adaptor activity, enabled by TYROBP [direct assay: PMID 23459077]
   input: SYK [PMID 23459077]
   occurs in: plasma membrane (part of microglial cell) [PMID 23459077]
   part of: cellular response to amyloid-beta [PMID 23459077]
   directly positively regulates (+) step 4 (SYK protein tyrosine kinase activity) [direct assay: PMID 23459077]
4. protein tyrosine kinase activity, enabled by SYK [sequence similarity: GO_REF:0000024]
   occurs in: cytoplasm (part of microglial cell) [GO_REF:0000024]
   part of: cellular response to amyloid-beta [PMID 29518356]